Organism: Homo sapiens
Category: Metabolite Pathway / Metabolic

## Description
Metabolites of Cerivastatin are predicted with biotransformer.

## Proteins
Cytochrome P450 3A4 (CYP3A4, P08684); Cytochrome P450 1A2 (CYP1A2, P05177)

## Compounds and other labels in the diagram
Cerivastatin; Liver

## References
PMID 35536252, PMID 11181494, PMID 3460094, PMID 3267210, PMID 2575218, PMID 3755823, PMID 3462722

Pathway: Cerivastatin Predicted Metabolism Pathway (SMP0174875, PW176558)